Pseudo-TORCH syndrome
KEGG disease H00840
Category: Congenital malformation

Band-like calcification with simplified gyration and polymicrogyria (BLC-PMG) is a rare neurological disorder characterized by intracranial calcification and polymicrogyria. This combination is usually seen when congenital infection occurs (TORCH syndrome), but no infectious agents are detected in BLC-PMG (pseudo-TORCH syndrome). Affected individuals show early-onset seizures and severe microcephaly.

## Genes
* (PTORCH1) OCLN (occludin)
* (PTORCH2) USP18 (ubiquitin specific peptidase 18)
* (PTORCH3) STAT2 (signal transducer and activator of transcription 2)

## Pathways
* JAK-STAT signaling pathway (hsa04630)

## Networks
* JAK-STAT signaling (nt06518)

## Subgroups
* Band-like calcification with simplified gyration and polymicrogyria

## Classification
* Human diseases in ICD-11 classification > 20 Developmental anomalies > Multiple developmental anomalies or syndromes > LD20  Syndromes with central nervous system anomalies as a major feature
* Pathway-based classification of diseases > Signal transduction > nt06518  JAK-STAT signaling

## Cross-references
* ICD-11: LD20.2
* OMIM: 251290 617397 618886

## References
* Briggs TA et al. Band-like intracranial calcification with simplified gyration and polymicrogyria: a distinct "pseudo-TORCH" phenotype. Am J Med Genet A 146A:3173-80 (2008) doi:10.1002/ajmg.a.32614
* O'Driscoll MC et al. Recessive mutations in the gene encoding the tight junction protein occludin cause band-like calcification with simplified gyration and polymicrogyria. Am J Hum Genet 87:354-64 (2010) PMID:20727516 [PTORCH1]
* Meuwissen ME et al. Human USP18 deficiency underlies type 1 interferonopathy leading to severe pseudo-TORCH syndrome. J Exp Med 213:1163-74 (2016) PMID:27325888 [PTORCH2]
* Duncan CJA et al. Severe type I interferonopathy and unrestrained interferon signaling due to a homozygous germline mutation in STAT2. Sci Immunol 4:eaav7501 (2019) PMID:31836668 [PTORCH3]
